Organism: Bos taurus
Type: enzyme
General function: Involved in nucleic acid binding

## Associated metabolites
trans-Aconitic acid

Protein: GRSF1 protein (gene GRSF1, UniProt A6QPB2, BMDBP01779)